ATP + dUMP = ADP + dUDP ( Pyrimidine Nucleotides and Nucleosides metabolism )

Organism: Homo sapiens
Source: INOH (Pathway Commons 12) MI0031377

Steps:

(1) Phosphorylation
Inputs: ADP + dUDP
Outputs: ATP + dUMP
Reversible.
Takes place in: cell
Catalyst: DTYMK
Follows, from another pathway: ATP + dUDP = ADP + dUTP ( Pyrimidine Nucleotides and Nucleosides metabolism )

Members (1): DTYMK